Increase, hypertension
Key event 1343, AOP-Wiki

Level of organisation: Individual
Upstream events: Increase, vascular smooth muscle contraction

Part of:
- Network of SSRIs (selective serotonin reuptake inhibitors) (AOP 214, as adverse outcome)
- SSRI (Selective serotonin reuptake inhibitor) to hypertension (AOP 226, as adverse outcome)